Reaction: CMP (MNXM1103302) + 1-(sn-glycero-3-phospho)-3-phospho-1D-myo-inositol (MNXM1559960) + H(+) (MNXM1) = 1D-myo-inositol 3-phosphate (MNXM1364686) + CDP-glycerol (MNXM740148)
Mass and charge balanced.

The same reaction in each source database:
- MetaCyc: (2R)-CDP-glycerol + 1D-myo-inositol 3-monophosphate => 1-(sn-glycero-3-phospho)-3-phospho-1D-myo-inositol + CMP + H+

Names: CDP-L-myo-inositol myo-inositolphosphotransferase
EC numbers: 2.7.8.34 (CDP-L-myo-inositol myo-inositolphosphotransferase)
Source identifiers: MetaCyc RXN-23654
MetaNetX MNXR200192
